CellML model: Cross-bridge phosphorylation and regulation of latch state in smooth muscle

Publication: PMID 3337223

This CellML model runs in both OpenCell and COR to replicate the published results (figure 6a). The units have been checked and they are consistent.
ABSTRACT: We have developed a minimum kinetic model for cross-bridge interactions with the thin filament in smooth muscle. The model hypothesizes two types of cross-bridge interactions: 1) cycling phosphorylated cross bridges and 2) noncycling dephosphorylated cross bridges ("latch bridges"). The major assumptions are that 1) Ca2+-dependent myosin phosphorylation is the only postulated regulatory mechanism, 2) each myosin head acts independently, and 3) latch bridges are formed by dephosphorylation of an attached cross bridge. Rate constants were resolved by fitting data on the time courses of myosin phosphorylation and stress development. Comparison of the rate constants indicates that latch-bridge detachment is the rate-limiting step. Model simulations predicted a hyperbolic dependence of steady-state stress on myosin phosphorylation, which corresponded with the experimental observation of high values of stress with low levels of phosphorylation in intact tissues. Model simulations also predicted the experimental observation that an initial phosphorylation transient only accelerates stress development, with no effect on the final steady-state levels of stress. Because the only Ca2+-dependent regulatory mechanism in this model was activation of myosin light chain kinase, these results are consistent with the hypothesis that myosin phosphorylation is both necessary and sufficient for the development of the latch state.
The original paper reference is cited below:
Cross-bridge phosphorylation and regulation of latch state in smooth muscle, Hai CM, Murphy RA, 1988, American Journal of Physiology, 254, C99-C106. PubMed ID: 3337223

Component M
  values: M = 1
  d(M)/dtime = (-k1) * M + k2 * Mp + k7 * AM
Component Mp
  values: Mp = 0
  d(Mp)/dtime = k4 * AMp + k1 * M - (k2 + k3) * Mp
Component AMp
  values: AMp = 0
  d(AMp)/dtime = k3 * Mp + k6 * AM - (k5 + k4) * AMp
Component AM
  values: AM = 0
  d(AM)/dtime = k5 * AMp - (k6 + k7) * AM
Component phosphorylation
  phosphorylation = AMp + Mp
Component stress
  stress = AMp + AM
Component model_parameters
  values: k3 = 0.88 first order rate constant, k4 = 0.22 first order rate constant, k7 = 0.12 first order rate constant
  k6 = k1
  k5 = k2